# C1b-C3b:*-*:C4a+C6a-C3a+C6a; C4a-C3a:O4a-*:C1b-C3b
KEGG reaction class RC00565 (atom-type changes at the reaction centre, the different atoms and the matched atoms)

## Substrate-product pairs
  3-Oxopropanoate / Propynoate

## Reactions
  3-Oxopropanoate <=> Propynoate + H2O (R01611)

## Pathways
  beta-Alanine metabolism (rn00410)
  Propanoate metabolism (rn00640)
  Metabolic pathways (rn01100)
